# pseudopodium
Organism: Homo sapiens
Source: Ramilowski location, location

Members (4):
ARRB1, KLHL41, LDB3, MYOZ1